Dimethylallyl diphosphate biosynthesis in Polaromonas sp. (strain JS666 / ATCC BAA-500)

Class: Isoprenoid biosynthesis

Sub-pathway: dimethylallyl diphosphate from (2E)-4-hydroxy-3-methylbutenyl diphosphate
Step 1 of 1: 4-hydroxy-3-methylbut-2-enyl diphosphate reductase, gene ispH (Bpro_0951), UniProt Q12EY5, EC 1.17.7.4
  isopentenyl diphosphate + 2 oxidized [2Fe-2S]-[ferredoxin] + H2O = (2E)-4-hydroxy-3-methylbut-2-enyl diphosphate + 2 reduced [2Fe-2S]-[ferredoxin] + 2 H(+) [RHEA:24488]
  dimethylallyl diphosphate + 2 oxidized [2Fe-2S]-[ferredoxin] + H2O = (2E)-4-hydroxy-3-methylbut-2-enyl diphosphate + 2 reduced [2Fe-2S]-[ferredoxin] + 2 H(+) [RHEA:24825]
  Cofactors: [4Fe-4S] cluster
  Evidence for the pathway: by sequence model
